PEPD
Organism: Homo sapiens
Protein name: Xaa-Pro dipeptidase

Receptors in cell-cell communication lists:
ERBB2 (Receptor tyrosine-protein kinase erbB-2): listed by Cellinker (via LIANA)